Pathway figure: Schematic pathway of SOCE in neutrophils, leading to activation of the NAPDH oxidase
Paper: Store-operated calcium signaling in neutrophils. Regina A. Clemens, et al. J Leukoc Biol. 2015 Oct;98(4):497-502. PMC4763866, F1
Text mining of the figure suggests these Homo sapiens genes: ORAI1, ORAI2, ORAI3, STIM1, STIM2

Caption: Solid lines indicate known pathways; dotted lines indicate pathways requiring further investigation. Following engagement of surface receptors (shown as green ovals), activation of phospholipase C (PLC) leads to production of IP3 and DAG. IP3 activates the IP3R in the ER, leading to calcium release from ER stores into the cytoplasm. The decrease in calcium concentration in the ER activates calcium sensors STIM1 and potentially STIM2. One or the other (or both; hence, the dotted-line connection) of these sensors couples to surface calcium channels to induce entry of calcium from the extracellular space. The relative contribution of ORAI1, ORAI2, ORAI3, or TRPC channels to calcium entry remains to be investigated. Nevertheless, sustained elevation in intracellular calcium works with DAG to activate PKC isoforms (shown is PKCα and PKCβ; however, PKCδ is also known to be involved []), which phosphorylates NADPH subunits and allows assembly of the NADPH oxidase in the plasma/phagosomal membrane for superoxide production. Extracellular calcium influx is also likely coupled to transcriptional changes in neutrophils (shown by the dotted line), probably through calcineurin, as in other immune cells.
